IMP biosynthesis via de novo pathway in Rickettsia rickettsii (strain Iowa)

Class: Purine metabolism

Sub-pathway: 5-amino-1-(5-phospho-D-ribosyl)imidazole-4-carboxamide from 5-amino-1-(5-phospho-D-ribosyl)imidazole-4-carboxylate
Step 1 of 2: Phosphoribosylaminoimidazole-succinocarboxamide synthase, gene purC (RrIowa_0355), UniProt B0BWM7, EC 6.3.2.6
  5-amino-1-(5-phospho-D-ribosyl)imidazole-4-carboxylate + L-aspartate + ATP = (2S)-2-[5-amino-1-(5-phospho-beta-D-ribosyl)imidazole-4-carboxamido]succinate + ADP + phosphate + 2 H(+) [RHEA:22628]
  Evidence for the pathway: by sequence model
